H2BC1 (histone cluster 1, H2ba)
Signalling relations curated in SPIKE. Organism: Homo sapiens.

Member of: H2B (family)
Interacts with: BRD7 [PMID 12489984]